Possible Homo sapiens genes, matched automatically to the figure's text: RHO, NF2, ROCK1, ROCK2, LATS1, CDK9, CDK1

Caption: Potential therapeutic targets that regulate YAP/Hippo activity in mesothelioma. (I) Activation of EGFR, a receptor tyrosine kinase (RTK), leads to phosphorylation and activation of MEK1/2 and ERK1/2 signaling in cancer cells. Inhibitors of MEK1/2 and ERK1/2 have been shown to reduce YAP-TEAD mediated transcriptional activity in cancer cells; (II) activation of certain GPCR, specifically Gα12/13, Gαq11, Gαs, turns on Rho/ROCK1/2 signaling in cancer cells. ROCK1/2 inhibition has been shown to promote YAP phosphorylation at S127, reduce YAP-TEAD mediated transcriptional activity, and suppress cell proliferation of mesothelioma; (III) CDK1 can directly phosphorylate YAP and promote YAP nuclear accumulation, suggesting that CDK1 is a potential target in cancer treatment; (IV) interrupting the YAP/TEAD interaction by Verteporfin has been shown to reduce YAP-TEAD mediated transcriptional activity and inhibit cell proliferation of mesothelioma; (V) CDK9 drives transcription-elongation process, and has been shown to suppress YAP-TEAD mediated transcriptional activity in cancer cells, suggesting CDK9 can be a potential therapeutic target for mesothelioma. GPCR, G-protein coupled receptors; YAP, Yes-associated protein 1; EGFR, epidermal growth factor receptor; MEK1/2, MAPK/ERK Kinase; ERK1/2, extracellular signal-regulated kinase; TEAD, transcriptional enhancer associate domain; ROCK1, Rho-associated kinase 1; CDK1, cyclin dependent kinase 1.
Paper: Drug development against the hippo pathway in mesothelioma. Gavitt A. Woodard, et al. Transl Lung Cancer Res. 2017 Jun;6(3):335-342. PMC5504108, Figure 2
Pathway figure: Therapeutic targets that regulate YAP/Hippo activity in mesothelioma
